Curated chemical-gene interactions, Comparative Toxicogenomics Database
Organism: Danio rerio

The compound results in increased expression of protein:
- cyp1a (PMID 23684558)

Compound: danthron (MeSH C004315)
